EC 1.1.1.50, 3alpha-hydroxysteroid dehydrogenase (B-specific) (SABIO-RK enzyme)
Other names: 3alpha-hydroxysteroid:NAD(P)+ oxidoreductase (B-specific); hydroxyprostaglandin dehydrogenase; 3alpha-hydroxysteroid oxidoreductase; sterognost 3alpha
Class: Oxidoreductases > Acting on the CH-OH group of donors > With NAD(+) or NADP(+) as acceptor

Reactions measured:
- NADP+ + trans-1,2-Dihydrobenzene-1,2-diol <-> H+ + NADPH + Catechol
- H+ + NADPH + Progesterone <-> NADP+ + 5beta-Pregnane-3,20-dione
- NAD+ + 5alpha-Androstane-3alpha-ol-17-one <-> NADH + H+ + 5alpha-Androstane-3,17-dione
- NADP+ + 5alpha-Androstane-3alpha-ol-17-one <-> H+ + NADPH + 5alpha-Androstane-3,17-dione
- NADP+ + Indan-1-ol <-> H+ + NADPH + Indanone
- NAD+ + 3alpha-Hydroxy-5beta-androstan-17-one <-> NADH + H+ + 5beta-Androstane-3,17-dione
- NADP+ + 3alpha-Hydroxy-5beta-androstan-17-one <-> H+ + NADPH + 5beta-Androstane-3,17-dione
- NAD+ + 3alpha,7alpha-Dihydroxy-5beta-cholestane <-> NADH + H+ + 7alpha-Hydroxy-5beta-cholestan-3-one
- NADP+ + 3alpha,7alpha-Dihydroxy-5beta-cholestane <-> H+ + NADPH + 7alpha-Hydroxy-5beta-cholestan-3-one
- NAD+ + 3alpha,7alpha,12alpha-Trihydroxy-5beta-cholestane <-> NADH + H+ + 7alpha,12alpha-Dihydroxy-5beta-cholestan-3-one
- NADP+ + 3alpha,7alpha,12alpha-Trihydroxy-5beta-cholestane <-> H+ + NADPH + 7alpha,12alpha-Dihydroxy-5beta-cholestan-3-one
- NAD+ + Urocortisol <-> NADH + H+ + 11beta,17alpha,21-Trihydroxy-5beta-pregnane-3,20-dione
- NADP+ + Urocortisol <-> H+ + NADPH + 11beta,17alpha,21-Trihydroxy-5beta-pregnane-3,20-dione
- NAD+ + 3alpha,11beta,21-Trihydroxy-20-oxo-5beta-pregnan-18-al <-> NADH + H+ + 11beta,21-Dihydroxy-3,20-oxo-5beta-pregnan-18-al
- NADP+ + 3alpha,11beta,21-Trihydroxy-20-oxo-5beta-pregnan-18-al <-> H+ + NADPH + 11beta,21-Dihydroxy-3,20-oxo-5beta-pregnan-18-al
- NAD+ + Tetrahydrocorticosterone <-> NADH + H+ + 11beta,21-Dihydroxy-5beta-pregnane-3,20-dione
- NADP+ + Tetrahydrocorticosterone <-> H+ + NADPH + 11beta,21-Dihydroxy-5beta-pregnane-3,20-dione
- NAD+ + 3alpha,21-Dihydroxy-5beta-pregnane-11,20-dione <-> NADH + H+ + 21-Hydroxy-5beta-pregnane-3,11,20-trione
- NADP+ + 3alpha,21-Dihydroxy-5beta-pregnane-11,20-dione <-> H+ + NADPH + 21-Hydroxy-5beta-pregnane-3,11,20-trione
- NAD+ + 3alpha-Hydroxy-5beta-pregnane-20-one <-> NADH + H+ + 5beta-Pregnane-3,20-dione
- NADP+ + 3alpha-Hydroxy-5beta-pregnane-20-one <-> H+ + NADPH + 5beta-Pregnane-3,20-dione
- H+ + NADPH + 1,4-Benzoquinone <-> NADP+ + Hydroquinone
- NADP+ + 3beta-Hydroxy-5beta-pregnane-20-one <-> H+ + NADPH + 5beta-Pregnane-3,20-dione
- NADP+ + Acenaphthen-1-ol <-> H+ + NADPH + 1-Acenaphthenone
- NADP+ + Benzene dihydrodiol <-> H+ + NADPH + Catechol
- H+ + NADPH + m-Nitrobenzaldehyde <-> NADP+ + m-Nitrobenzyl alcohol
- H+ + NADPH + p-Nitrobenzaldehyde <-> NADP+ + p-Nitrobenzyl alcohol
- H+ + NADPH + Pyridine-3-aldehyde <-> NADP+ + 3-Pyridinemethanol
- NADP+ + 1,2-Dihydronaphthalene-1,2-diol <-> H+ + NADPH + Naphthalene-1,2-diol
- H+ + NADPH + 9,10-Phenanthroquinone <-> NADP+ + Phenanthrene-9,10-diol
- NADP+ + (R)-Indan-1-ol <-> H+ + NADPH + Indanone
- NADP+ + (S)-Indan-1-ol <-> H+ + NADPH + Indanone
- H+ + NADPH + 4-Nitroacetophenone <-> NADP+ + 1-(4-Nitrophenyl)ethanol
- H+ + NADPH + 5alpha-Androstane-17beta-ol-3-one <-> NADP+ + 5alpha-Androstane-3alpha,17beta-diol
- H+ + NADPH + 5beta-Androstane-17beta-ol-3-one <-> NADP+ + 5beta-Androstane-3alpha,17beta-diol
- H+ + NADPH + Dimethylglyoxal <-> NADP+ + Acetoin
- H+ + NADPH + 2-Nitrobenzaldehyde <-> NADP+ + 2-Nitrobenzyl alcohol
- H+ + NADPH + 4-Benzoylpyridine <-> Unknown + NADP+
- H+ + NADPH + Menadione <-> NADP+ + Menadiol
- NADP+ + 3alpha,7alpha,12alpha-Trihydroxy-5beta-cholanate <-> H+ + NADPH + 3-Oxocholic acid
- NADP+ + Chenodeoxycholate <-> H+ + NADPH + 3alpha-Hydroxy-7-oxo-5beta-cholanate
- NADP+ + 3alpha,12alpha-Dihydroxy-5beta-cholanate <-> H+ + NADPH + 12alpha-Hydroxy-3-oxo-5beta-cholanate
- H+ + NADPH + Duroquinone <-> NADP+ + Duroquinol
- NADH + H+ + p-Nitrobenzaldehyde <-> NAD+ + p-Nitrobenzyl alcohol
- H+ + NADPH + 5beta-Androstane-17beta-ol-3-one <-> NADP+ + Androstanediol
- NADH + H+ + 9,10-Phenanthroquinone <-> NAD+ + Phenanthrene-9,10-diol
- NADH + H+ + 4-Nitroacetophenone <-> NAD+ + 1-(4-Nitrophenyl)ethanol
- H+ + NADPH + 3-Oxo-5beta-cholanate <-> NADP+ + 3alpha-Hydroxy-5beta-cholanate
- H+ + NADPH + Camphorquinone <-> Unknown + NADP+
- NADP+ + Benzene dihydrodiol <-> H+ + NADPH + 2-Hydroxycyclohexa-3,5-diene-1-one
- NADP+ + Ursodiol <-> H+ + NADPH + 7alpha,12alpha-dihydroxy-5beta-cholan-3-one-24-oic acid
- NADP+ + 1,2,3,4-Tetrahydronaphth-1-ol <-> H+ + NADPH + alpha-Tetralone
- H+ + NADPH + 20alpha-Hydroxy-5beta-pregnan-3-one <-> NADP+ + Pregnanediol
- NAD+ + Acenaphthen-1-ol <-> NADH + H+ + 1-Acenaphthenone
- NAD+ + Benzene dihydrodiol <-> NADH + H+ + Catechol
- H+ + NADPH + 1,4-Naphthoquinone <-> NADP+ + 1,4-Dihydronaphthalen-4-ol-1-one
- H+ + NADPH + Acetophenone <-> NADP+ + Acenaphthen-1-ol
- H+ + NADPH + 17alpha,21-Dihydroxy-5beta-pregnane-3,11,20-trione <-> NADP+ + Tetrahydrocortisone
- NADH + H+ + 17alpha,21-Dihydroxy-5beta-pregnane-3,11,20-trione <-> NAD+ + Tetrahydrocortisone
- NADP+ + 5beta-Pregnan-3alpha,21-diol-20-one <-> H+ + NADPH + 5beta-Pregnan-21-ol-3,20-dione
- NADP+ + Glycolithocholate <-> H+ + NADPH + 3-Oxo-5beta-glycocholanate
- H+ + NADPH + 5alpha-Pregnane-2,20-dione <-> Unknown + NADP+
- 2 H+ + 2 NADPH + Acenaphthenequinone <-> 2 NADP+ + Acenaphthene-1,2-diol
- H+ + NADPH + 5alpha-Androstane-17beta-ol-3-one <-> NADP+ + 3beta-Androstanediol
- H+ + NADPH + 2,3-Heptanedione <-> NADP+ + 3-Hydroxyheptan-2-one
- H+ + NADPH + 2,3-Hexanedione <-> NADP+ + 3-Hydroxyhexan-2-one
- H+ + NADPH + 1-Phenyl-1,2-propanedione <-> Unknown + NADP+
- H+ + NADPH + 2,3-Pentanedione <-> NADP+ + 3-Hydroxypentan-2-one
- H+ + NADPH + Pyridine-4-aldehyde <-> NADP+ + 4-Pyridinemethanol
- NAD+ + 3alpha,12alpha-Dihydroxy-5beta-cholanate <-> NADH + H+ + 12alpha-Hydroxy-3-oxo-5beta-cholanate
- 5alpha-Androstane-3alpha-ol-17-one + thio-NAD+ <-> H+ + 5alpha-Androstane-3,17-dione + thio-NADH
- 3alpha,12alpha-Dihydroxy-5beta-cholanate + thio-NAD+ <-> H+ + thio-NADH + 12alpha-Hydroxy-3-oxo-5beta-cholanate
- NADP+ + 3alpha-Hydroxy-5alpha-pregnan-20-one <-> H+ + NADPH + 5alpha-Pregnane-3,20-dione
- NADH + H+ + 5alpha-Androstane-17beta-ol-3-one <-> NAD+ + 5alpha-Androstane-3alpha,17beta-diol
- NAD+ + 3alpha,7alpha,12alpha-Trihydroxy-5beta-cholanate <-> NADH + H+ + 3alpha,12alpha-Dihydroxy-7-oxo-5beta-cholanate
- NAD+ + Fusidic acid <-> NADH + H+ + 3-Keto Fusidic Acid
- NADH + H+ + Metyrapone <-> NAD+ + 2-Methyl-1,2-bis(3-pyridyl)-1-propanol
- NADH + H+ + 2-(1-Imidazolyl)-1-(4-methoxyphenyl)-2-methyl-1-propanone <-> NAD+ + 1-(4-Methoxyphenyl)-2-methyl-2-(1H-imidazol-1-yl)-1-propanol
- NAD+ + 5alpha-Androstane-3beta-ol-17-one <-> NADH + H+ + 5alpha-Androstane-3,17-dione
- NADH + H+ + 5beta-Androstane-17beta-ol-3-one <-> NAD+ + 5beta-Androstane-3alpha,17beta-diol
- NADH + H+ + 5alpha-Pregnanolone <-> NAD+ + 5alpha-Pregnanediol
- NADH + H+ + 3-Dehydroecdysone <-> NAD+ + Ecdysone
- NAD+ + Epiandrosterone <-> NADH + H+ + 5alpha-Androstane-3,17-dione
- NAD+ + Androstanediol <-> NADH + H+ + 5alpha-Androstane-17beta-ol-3-one
- NAD+ + 3alpha-Hydroxy Desogestrel <-> NADH + H+ + Etonogestrel
- NAD+ + 3alpha,7alpha,12alpha-Trihydroxy-5beta-cholanate <-> NADH + H+ + 3-Oxocholic acid
- NAD+ + Pregnanediol <-> NADH + H+ + 3alpha-Hydroxy-5beta-pregnane-20-one
- NADH + H+ + 20alpha-Hydroxy-5beta-pregnan-3-one <-> NAD+ + Pregnanediol